LINC00310 (Homo sapiens): relations recorded in Comparative Toxicogenomics Database

LINC00310 is affected by aflatoxin B1 [PMID 27153756]; aristolochic acid A [PMID 33212167]; propofol [PMID 35238236]; valproic acid [PMID 23527032, 28001369].